Caspase-8 (CASP8, UniProt Q14790)

Organism: Homo sapiens
EC: 3.4.22.61

Function:
Most upstream protease of the activation cascade of caspases responsible for the TNFRSF6/FAS mediated and TNFRSF1A induced cell death. Binding to the adapter molecule FADD recruits it to either receptor. The resulting aggregate called death-inducing signaling complex (DISC) performs CASP8 proteolytic activation. The active dimeric enzyme is then liberated from the DISC and free to activate downstream apoptotic proteases. Proteolytic fragments of the N-terminal propeptide (termed CAP3, CAP5 and CAP6) are likely retained in the DISC. Cleaves and activates CASP3, CASP4, CASP6, CASP7, CASP9 and CASP10. May participate in the GZMB apoptotic pathways. Cleaves ADPRT. Hydrolyzes the small-molecule substrate, Ac-Asp-Glu-Val-Asp-|-AMC. Likely target for the cowpox virus CRMA death inhibitory protein. Isoform 5, isoform 6, isoform 7 and isoform 8 lack the catalytic site and may interfere with the pro-apoptotic activity of the complex.

Reactions it takes part in:
FASL+FAS+FADD complex + Caspase-8 => [FASL+FAS+FADD complex:Caspase-8]
[FASL+FAS+FADD complex:Caspase-8] + [FASL+FAS+FADD complex:Caspase-10] => via Death Receptors in the presence of ligand

Regulation:
Caspase-8 activates (+) Caspase-3
Pro-Caspase-8 activates (+) Caspase-8
FLICE-RIP2 Complex inhibits (-) Caspase-8
Tyrosine-protein phosphatase non-receptor type 13 inhibits (-) Caspase-8
Caspase-8 activates (+) Caspase-7